Gluconeogenesis in Streptococcus pyogenes serotype M5 (strain Manfredo)

Class: Carbohydrate biosynthesis

Member: Glucose-6-phosphate isomerase, gene pgi (SpyM50167), UniProt A2RCD9, EC 5.3.1.9
  alpha-D-glucose 6-phosphate = beta-D-fructose 6-phosphate [RHEA:11816]
  Location: Cytoplasm
  Evidence for the pathway: by sequence model
Member: Triosephosphate isomerase, gene tpiA (SpyM51354), UniProt A2RFQ3, EC 5.3.1.1
  D-glyceraldehyde 3-phosphate = dihydroxyacetone phosphate [RHEA:18585]
  Location: Cytoplasm
  Function: Involved in the gluconeogenesis. Catalyzes stereospecifically the conversion of dihydroxyacetone phosphate (DHAP) to D-glyceraldehyde-3-phosphate (G3P).
  Evidence for the pathway: by sequence model
